Organism: Homo sapiens

Regulation collected from pathway and interaction resources:
- YY1 (Transcriptional repressor protein YY1) induces transcription of [this gene product] [ExTRI, NTNU.Curated, SIGNOR, TRRUST, DoRothEA confidence D; PMID 20805357, 9092564]
- HCFC1 (Host cell factor 1) induces transcription of [this gene product] [NTNU.Curated; PMID 20805357]

Intercellular roles and location: intracellular, transmembrane

Target: COX7C
Identifier: P15954
Protein name: Cytochrome c oxidase subunit 7C, mitochondrial